1-Tridecene-3,5,7,9,11-pentayne
KEGG compound C08464
Also called: Tridec-1-ene-3,5,7,9,11-pentayne

Properties
Formula: C13H6
Exact mass: 162.0470
Mol weight: 162.19

Classification
Lipids > FA  Fatty acyls > FA11 Hydrocarbons

Cross-references
CAS: 2060-59-5
PubChem: 10657
LIPIDMAPS: LMFA11000712
KNApSAcK: C00001298
NIKKAJI: J356.539D
